Pathway figure: Focused Review of Synthetic Applications of Lawesson’s Reagent in Organic Synthesis
Paper: PMC8618327
